ADH6: innate immunity interactions
Curated in InnateDB. Organism: Homo sapiens.

ADH6 interacts with HNF1A (physical association; ADH6 dna). chromatin immunoprecipitation assays, hepatocyte, liver, PMID 14988562